Protein: MBD4 (methyl-CpG binding domain 4, DNA glycosylase)
Species: Homo sapiens
Database: PhosphoSitePlus regulatory sites
Protein type: Apoptosis; DNA repair, damage; Deoxyribonuclease; EC 3.2.2.-
UniProt: O95243

Modified sites with a known effect (5):
- K137 sumoylation: KNGETSLkPEDFDFT | domain MBD | process: DNA repair, induced | PMID 31476572
- S165 phosphorylation: CSMAALTsHLQNQSN | function: enzymatic activity, induced | process: DNA repair, induced | PMID 19829383
- K215 sumoylation: TSTHLLLkEDEGVDD | process: DNA repair, induced | PMID 31476572
- S262 phosphorylation: SGFVQSDsKRESVCN | function: enzymatic activity, induced | process: DNA repair, induced | PMID 19829383
- K377 sumoylation: HLHTDILkRGSEMDN | process: DNA repair, induced | PMID 31476572
